HEY2 (hairy/enhancer-of-split related with YRPW motif 2)
Signalling relations curated in SPIKE. Organism: Homo sapiens.

Interacts with: SMARCC1 [PMID 9590696]; SMARCA4 [PMID 9590696]; NCOR1 (IP) [PMID 11486045, 16713569]; PLSCR1 (IP) [PMID 16189514, 16713569]; SIN3A [PMID 11486045]; HES1 [PMID 11486045]; HDAC1 (IP) [PMID 16189514]; SIRT1 (IP) [PMID 16189514]